Caption: mtDNA damage repair in humans. Different stressors can cause mtDNA damage. If it is unrepairable, the mtDNA is degraded and newly synthetized. Proteins engaged in mtDNA repair are nuclear-encoded and transported to mitochondria. Base excision repair is the main mtDNA repair pathway. Other pathways show minor representation, lack full functional validation in humans or are only partially described. UV: ultraviolet light; IR: ionizing radiation; NHEJ: non-homologous end joining; MMEJ: microhomology-mediated end joining.
Paper: Mitochondrial Genetic and Epigenetic Regulations in Cancer: Therapeutic Potential. Alexandra Wagner, et al. Int J Mol Sci. 2022 Jul;23(14):7897. PMC9321253, F2
Pathway figure: Mitochondrial Genetic and Epigenetic Regulations in Cancer: Therapeutic Potential
